Compound: (9Z,15Z)-(13S)-12,13-Epoxyoctadeca-9,11,15-trienoic acid
KEGG compound C04672
Also called: (9Z,15Z)-(13S)-12,13-Epoxyoctadeca-9,11,15-trienoate; (9Z)-(13S)-12,13-Epoxyoctadeca-9,11,15-trienoate; 12,13(S)-EOT; 12,13(S)-EOTrE

## Properties
* Formula: C18H28O3
* Exact mass: 292.2038
* Mol weight: 292.41

## Reactions
* (9Z,15Z)-(13S)-12,13-Epoxyoctadeca-9,11,15-trienoic acid <=> (9S,13S,15Z)-12-Oxophyto-10,15-dienoate (R03402, EC 5.3.99.6)
* 13(S)-HPOT <=> (9Z,15Z)-(13S)-12,13-Epoxyoctadeca-9,11,15-trienoic acid + H2O (R07863, EC 4.2.1.92)
* (9Z,15Z)-(13S)-12,13-Epoxyoctadeca-9,11,15-trienoic acid + H2O <=> 9-Hydroxy-12-oxo-10(E),15(Z)-octadecadienoic acid (R12140)

## Pathways
* alpha-Linolenic acid metabolism (map00592)
* Metabolic pathways (map01100)
* Biosynthesis of secondary metabolites (map01110)

## Modules
* Jasmonic acid biosynthesis (M00113)

## Classification
* Lipids > FA  Fatty acyls > FA01 Fatty Acids and Conjugates > FA0107 Epoxy fatty acids
* Lipids > FA  Fatty acyls > FA02 Octadecanoids > FA0200 Other Octadecanoids

## Cross-references
* PubChem: 7253
* LIPIDMAPS: LMFA02000053
* NIKKAJI: J1.145.932C
